Relations of Homo sapiens PRKAG3 in Comparative Toxicogenomics Database, through Pathway Commons
Gene-to-gene relations here were derived automatically, often by joining two papers through a shared chemical. They need not mean that one gene acts on the other.

PRKAG3 is affected by CGP 52608 [PMID 28238834]; Resveratrol [PMID 23557933]; benzo[a]pyrene [PMID 27901495]; ivermectin [PMID 32959892].
PRKAG3 is in a complex with RORA.